Caption: Hypothetical metabolic map in U. prolifera under lowdose and shortterm UV-B. Enhanced photorespiration, phenolic compounds metabolism, and the AsA−GSH cycle may contribute to explain the balancing damage mechanism in U. prolifera under UVBR stress. The red line represents the enhancement of a metabolic pathway. The blue line indicates that the metabolic pathway is inhibited. Black line, no supporting data on metabolic pathways. Enzymes are represented by italic letters.
Paper: Balancing Damage via Non-Photochemical Quenching, Phenolic Compounds and Photorespiration in Ulva prolifera Induced by Low-Dose and Short-Term UV-B Radiation. Yi Zhong, et al. Int J Mol Sci. 2022 Mar;23(5):2693. PMC8911146, F9
Pathway figure: Balancing Damage via Non-Photochemical Quenching, Phenolic Compounds and Photorespiration in Ulva prolifera Induced by Low-Dose and Short-Term UV-B Radiation
